Relations of Homo sapiens LYPLA2 in Comparative Toxicogenomics Database, through Pathway Commons
Gene-to-gene relations here were derived automatically, often by joining two papers through a shared chemical. They need not mean that one gene acts on the other.

LYPLA2 catalyses a step that follows the step catalysed by AKR1C3 [PMID 25301951]; IL10 [PMID 12548226, 25301951]; IL1A [PMID 21513769, 25301951]; IL1B [PMID 12548226, 25301951]; TNF [PMID 1993070, 19092986, 25301951].
LYPLA2 controls consumption of glyceride [PMID 25301951]; prostaglandin D2 [PMID 25301951]; prostaglandin F2alpha [PMID 25301951].
LYPLA2 has its state changed by ABCC1 [PMID 12018890, 23052202, 26598702]; AQP9 [PMID 15336539, 16968895, 19100828, 23563754, 25953102, 26598702]; CSF3 [PMID 22940758, 26598702]; SLC2A1 [PMID 17064664, 26598702].
LYPLA2 is affected by 2,2',4,4'-Tetrabromodiphenyl ether [PMID 31675489]; Arsenic [PMID 24525453]; Arsenic Trioxide [PMID 26598702]; CGP 52608 [PMID 28238834]; Delta(9)-tetrahydrocannabinol [PMID 29691375]; Selenium [PMID 19244175]; Vitamin E [PMID 19244175]; aristolochic acid A [PMID 33212167]; benzo[a]pyrene [PMID 27901495]; bisphenol F [PMID 34186270]; cisplatin [PMID 27392435]; doxorubicin [PMID 29803840]; ivermectin [PMID 32959892]; sodium arsenite [PMID 29361514, 34032870].
LYPLA2 is in a complex with RORA.